AR C155858
Mus musculus, Comparative Toxicogenomics Database, MeSH C546977

Effects on cell and tissue processes:
- AR C155858 inhibits the reaction [PF-06840003 inhibits the reaction [[APP protein mutant form co-treated with PSEN1 protein mutant form] results in decreased long-term synaptic potentiation]], in CA1 Region, Hippocampal (PMID 39172838)
